Eating For Two: How Metabolism Establishes Interspecies Interactions in the Gut
Eating For Two: How Metabolism Establishes Interspecies Interactions in the Gut. Michael A. Fischbach, et al. Cell Host Microbe. ;10(4):336-347. PMC3225337, F1

Dietary or host-derived substrates may be metabolized by different microbial groups, which are divided in this schematic by major metabolic function (e.g., acetogen). The sequential action of glycolytic and fermentation pathways (shown within the green box representing a Bacteroides cell; ED= Entner–Doudoroff pathway, EMP= Embden-Meyerhof-Parnas pathway, and PP= pentose phosphate pathway) result in fermentation end-products that become the metabolic inputs for other syntrophic microbes, such as acetogens, sulfate-reducers and butyrate-producers, or the host.
